MNXR194701: reaction in the MetaNetX namespace

Reaction: reduced [NADPH--hemoprotein reductase] (MNXM1090405) + 4,8-dihydroxycasbene (MNXM1120401) + O2 (MNXM735438) = oxidized [NADPH--hemoprotein reductase] (MNXM1090406) + 4,5,8-trihydroxycasbene (MNXM1120402) + H2O (WATER)
Not balanced or not checked.
Compounds:
- reduced [NADPH--hemoprotein reductase] (MNXM1090405; rheaG:11964)
- 4,8-dihydroxycasbene (MNXM1120401; chebi:157601), C20H32O2, charge 0, SMILES C/C1=C\CC(O)/C(C)=C/CC(O)/C(C)=C/[C@@H]2[C@H](CC1)C2(C)C
- O2 (MNXM735438; chebi:15379), O2, charge 0, SMILES O=O
- oxidized [NADPH--hemoprotein reductase] (MNXM1090406; rheaG:11965)
- 4,5,8-trihydroxycasbene (MNXM1120402; chebi:157602), C20H32O3, charge 0, SMILES C/C1=C\CC(O)/C(C)=C/C(O)C(O)/C(C)=C/[C@@H]2[C@H](CC1)C2(C)C
- H2O (WATER; mnx:WATER), H2O, charge 0, SMILES [H]O[H]

The same reaction in each source database:
- Rhea 67032: 4,8-dihydroxycasbene + reduced [NADPH--hemoprotein reductase] + O2 = 4,5,8-trihydroxycasbene + oxidized [NADPH--hemoprotein reductase] + H2O + H(+)
